Example information from the plant metabolic pathway database MetaCrop (Grafahrend-Belau et al., ): (left) clickable image of Calvin cycle represented in SBGN (see section ) and (right) detailed information for a specific reaction of the Calvin cycle
Metabolomics, Standards, and Metabolic Modeling for Synthetic Biology in Plants. Camilla Beate Hill, et al. Front Bioeng Biotechnol. 2015;3:167. PMC4617106, F2
